MERS-CoV NSP10-NSP16 2'-O-methyltransferase complex
Organism: Human betacoronavirus 2c EMC/2012
Complex Portal accession: CPX-5789
Also called: MERS-CoV NSP16/NSP10 complex
Assembly: Heterodimer

2'-O-methyltransferase complex of the MERS coronavirus which mediates mRNA cap 2'-O-ribose methylation to the 5'-cap structure of viral mRNAs using S-adenosyl-L-methionine (SAM,CHEBI:15414) as the methyl donor. The cap structure is essential for efficient splicing, nuclear export, translation and mRNA stability.

Properties: NSP10 forms a homododecamer in isolation. MW ~ 50kD.

Gene Ontology: mRNA (nucleoside-2'-O-)-methyltransferase activity (GO:0004483); 7-methylguanosine mRNA capping (GO:0006370); S-adenosyl-L-methionine binding (GO:1904047); mRNA cap methyltransferase complex (GO:0031533); RNA binding (GO:0003723)

Components:
- orf1ab (UniProt K0BWD0), 2 copies

Disease: Coronavirus infectious disease [EFO:0007224]: results in infection in animals and humans, has material basis in coronaviruses, which are transmitted by droplet spread of respiratory secretions or transmitted by ingestion of contaminated food.
PDB structures: 5yn5, 5yn6, 5yn8, 5ynb, 5ynf, 5yni, 5ynj, 5ynm, 5ynn, 5ynp, 5ynq, 5yno
Evidence: physical interaction evidence used in manual assertion (ECO:0000353); intact:EBI-25596864
References: PMID 32288963, PMID 28031370, PMID 29152578